Reaction class: C1b-C4a:*-*:C1y+O2b-C1y+O4a; O2b-O4a:P1b-*:C1b-C4a
KEGG reaction class RC03338 (atom-type changes at the reaction centre, the different atoms and the matched atoms)

[Substrate-product pairs]
UMP / 5'-Dehydrouridine

[Reactions]
UMP + 2-Oxoglutarate + Oxygen <=> 5'-Dehydrouridine + Succinate + CO2 + Orthophosphate (R11053)
